Curated lipid reactions of one Homo sapiens enzyme (SwissLipids):

- Ganglioside GM1b (d18:1) + CMP-N-acetyl-beta-neuraminate => Ganglioside GD1a alpha (d18:1) + CMP(2-) + H+ [RHEA:41969]
- CMP-N-acetyl-beta-neuraminate + alpha-N-acetylneuraminosyl-(2->3)-beta-D-galactosyl-(1->3)-N-acetyl-beta-D-glucosaminyl-(1->3)-beta-D-galactosyl-(1->4)-beta-D-glucosyl-(11')-N-acyl-sphing-4-enine => alpha-N-acetylneuraminosyl-(2->3)-beta-D-galactosyl-(1->3)-[alpha-N-acetylneuraminosyl-(2->6)]-N-acetyl-beta-D-glucosaminyl-(1->3)-beta-D-galactosyl-(1->4)-beta-D-glucosyl-(11')-N-acyl-sphing-4-enine + H+ + CMP(2-) [RHEA:47885]

Name of this entry: ST6GALNAC5 (Alpha-N-acetylgalactosaminide alpha-2,6-sialyltransferase 5, Q9BVH7), Homo sapiens.